CXCL11
Type: protein
Organism: Homo sapiens
Identifier: O14625
Protein name: C-X-C motif chemokine 11

Targets:
CXCL11 up-regulates the activity of ACKR3 by binding. PMID 16940167
CXCL11 up-regulates the activity of CXCR3 by binding. PMID 12750173